Nudt7 (MGI:MGI:1914778)
GO-CAM causal activity model. Organism: Mus musculus.

Annotated activities:
- Nudt7 has coenzyme A diphosphatase activity [direct assay: PMID 11415433]
- Nudt7 acts causally upstream of or within brown fat cell differentiation (results in acquisition of features of adipocyte) [direct assay: PMID 18492766]
- Nudt7 acts causally upstream of or within acetyl-CoA catabolic process [direct assay: PMID 11415433]
- Nudt7 acts causally upstream of or within coenzyme A catabolic process [direct assay: PMID 11415433]
Other statements:
- Nudt7 (located in peroxisome) [direct assay: PMID 11415433]